Relations of Homo sapiens STRIP1 in Comparative Toxicogenomics Database, through Pathway Commons
Gene-to-gene relations here were derived automatically, often by joining two papers through a shared chemical. They need not mean that one gene acts on the other.

STRIP1 has its expression controlled by PPARA [PMID 19710929].
STRIP1 is affected by CGP 52608 [PMID 28238834]; FR900359 [PMID 37730182]; N(alpha)-methyl-L-tryptophan [PMID 31054353]; Resveratrol [PMID 23557933]; acrylamide [PMID 32763439]; all-trans-retinoic acid [PMID 23724009]; aristolochic acid A [PMID 33212167]; benzo[a]pyrene [PMID 27901495]; bisphenol A [PMID 31601247]; bisphenol F [PMID 34186270]; caffeine [PMID 35688186]; cyclosporin A [PMID 25562108]; doxorubicin [PMID 29803840]; fulvestrant [PMID 31601247]; ivermectin [PMID 32959892]; pirinixic acid [PMID 19710929]; sunitinib [PMID 31533062]; valproic acid [PMID 25979313].
STRIP1 is in a complex with RORA.